Transsulfuration pathway making reduced products from cysteine
One-Carbon Metabolism and Midbrain Dopaminergic Cells in Lesch-Nyhan Disease. Shaima Alsuwaidi, et al. Mol Syndromol. 2025 Nov 7;NA(NA). PMC12707950, F10

The transsulfuration pathway making reduced products from cysteine. Enzymes: aspartate aminotransferase (AST; EC 2.6.1.1); cystathionine beta-synthase (CBS); cysteine dioxygenase (CDO; EC 1.13.11.20); cysteinesulfinate decarboxylase (CSD; EC 4.1.1.29); cystathionase (CSE; EC 4.4.1.1); flavin-containing dimethylaniline monooxygenase (FMO1; EC 1.14.13.8); glutamate cysteine ligase (GCL; EC 6.3.2.2); glutathione peroxidase (GPx; EC 1.11.1.9); glutathione-disulfide reductase (GR; EC 1.8.1.7); glutathione synthetase (GSS; EC 6.3.2.3)
